Reaction: 3 p-Coumaroyl-CoA + Spermidine <=> N1,N5,N10-Tricoumaroyl spermidine + 3 CoA
KEGG reaction R08983

Equation:
3 p-Coumaroyl-CoA + Spermidine <=> N1,N5,N10-Tricoumaroyl spermidine + 3 CoA

Compounds:
* CoA (C00010, C21H36N7O16P3S)
* p-Coumaroyl-CoA (C00223, C30H42N7O18P3S)
* Spermidine (C00315, C7H19N3)
* N1,N5,N10-Tricoumaroyl spermidine (C18069, C34H37N3O6)

Substrate-product pairs:
* CoA / p-Coumaroyl-CoA (RC00004)
* Spermidine / N1,N5,N10-Tricoumaroyl spermidine (RC02392)

Pathways:
* Phenylpropanoid biosynthesis (map00940)
* Biosynthesis of secondary metabolites (map01110)

Comment:
* multi-step reaction
